L-homocysteine biosynthesis in Prochlorococcus marinus subsp. pastoris (strain CCMP1986 / NIES-2087 / MED4)

Class: Amino-acid biosynthesis

Sub-pathway: L-homocysteine from S-adenosyl-L-homocysteine
Step 1 of 1: Adenosylhomocysteinase, gene ahcY (PMM1625), UniProt Q7UZN3, EC 3.13.2.1
  S-adenosyl-L-homocysteine + H2O = L-homocysteine + adenosine [RHEA:21708]
  Cofactors: NAD(+)
  Location: Cytoplasm
  Evidence for the pathway: by sequence model
